AT5G55370, putative long-chain-alcohol O-fatty-acyltransferase 2 (Arabidopsis thaliana)
============================================================

Lipid-related gene in the LIPID MAPS Proteome Database (LMP010997). Gene ID 835630. UniProt Q9FJ73.

Synonyms: MTE17.8; MTE17_8
Alternate names: putative long-chain-alcohol O-fatty-acyltransferase 2
EC Number: 2.3.1.75
Catalytic Activity: Acyl-CoA + a long-chain alcohol = CoA + a long-chain ester.
Function: Catalyzes the final step in the synthesis of long-chain linear esters (waxes). {ECO:0000250}.
Similarity: Belongs to the wax synthase family. {ECO:0000305}.
Subcellular Location: Membrane {ECO:0000305}; Multi-pass membrane protein {ECO:0000305}.
BioCyc pathways: cuticular wax biosynthesis; wax esters biosynthesis I
GO function: long-chain-alcohol O-fatty-acyltransferase activity (IEA)
GO process: lipid metabolic process (IEA)
GO component: integral component of membrane (IEA)
Domains: Wax synthase